A KEGG ortholog group

Pathways
Two-component system (map02020)

Functional classification
KEGG Orthology (KO) > Brite Hierarchies > Protein families: signaling and cellular processes > Two-component system
Two-component system > Other families > AauS-AauR (acidic amino acids utilization)

Name of this ortholog: two-component system, response regulator AauR
KEGG ortholog K17061
Symbol: aauR

Genes in model organisms
Pseudomonas aeruginosa PAO1: PA1335

Cross-references
COG: COG2204
GO: 0000156

References
Sonawane AM et al. The AauR-AauS two-component system regulates uptake and metabolism of acidic amino acids in Pseudomonas putida. Appl Environ Microbiol 72:6569-77 (2006) doi:10.1128/AEM.00830-06
